Pathway figure: Rapamycin enhances LPS induction of tissue factor and tumor necrosis factor-alpha expression in macrophages by reducing IL-10 expression
Paper: Rapamycin enhances LPS induction of tissue factor and tumor necrosis factor-alpha expression in macrophages by reducing IL-10 expression. Alyson K. Baker, et al. Mol Immunol. ;46(11-12):2249-2255. PMC2699995, Figure 7

Caption: LPS activation of the mitogen activated protein kinases (MAPKs) induces the expression of tissue factor (TF) as well as the proinflammatory cytokine TNFα. LPS activation of the MAPKs is also required for the expression of the anti-inflammatory cytokine, IL-10. LPS activation of the phosphatidylinositol-3-kinase (PI3K)-Akt signaling pathway inhibits the expression of TF and TNFα by 1) direct Akt-dependent inhibition of the MAPK signaling cascades and 2) supporting IL-10 production through the activation of mTOR. The relative contribution of each anti-inflammatory mechanism likely depends on the degree to which Akt is activated. Our studies in PTEN−/− PMs suggest that Akt-dependent MAPK inhibition is a critical anti-inflammatory pathway under conditions of exaggerated Akt activation.
